Reaction: Phosphatidyl choline(plasmodium,C18:1,C18:1) [side 1] = Phosphatidyl choline(plasmodium,C18:1,C18:1) [side 2]
Mass and charge balanced. Transport between compartments.
Compounds:
- Phosphatidyl choline(plasmodium,C18:1,C18:1) (MNXM1093830; biggM:pchol_pf_18_1_18_1)

The same reaction in each source database:
- BiGG: Phosphatidyl choline(plasmodium,C18:1,C18:1) [Golgi] = Phosphatidyl choline(plasmodium,C18:1,C18:1) [cytosol]

Names: Pcholpf181181tg

Source identifiers: BiGG pchol_pf_18_1_18_1tg
MetaNetX MNXR163335
